AMP biosynthesis via de novo pathway in Corynebacterium aurimucosum (strain ATCC 700975 / DSM 44827 / CIP 107346 / CN-1) (Corynebacterium nigricans)

Class: Purine metabolism

Sub-pathway: AMP from IMP
Step 1 of 2: Adenylosuccinate synthetase, gene purA (cauri_2295), UniProt C3PJK0, EC 6.3.4.4
  IMP + L-aspartate + GTP = N(6)-(1,2-dicarboxyethyl)-AMP + GDP + phosphate + 2 H(+) [RHEA:15753]
  Cofactors: Mg(2+)
  Location: Cytoplasm
  Function: Plays an important role in the de novo pathway of purine nucleotide biosynthesis. Catalyzes the first committed step in the biosynthesis of AMP from IMP.
  Evidence for the pathway: by sequence model
